Pathway figure: Mycobacterial acyl carrier protein suppresses TFEB activation and upregulates miR-155 to inhibit host defense
Paper: Mycobacterial acyl carrier protein suppresses TFEB activation and upregulates miR-155 to inhibit host defense. Seungwha Paik, et al. Front Immunol. 2022;13:946929. PMC9559204, F8
Text mining of the figure suggests these Homo sapiens genes: AKT1, MTOR, TFEB

Caption: The proposed mechanism of action of AcpM in Mtb-infected macrophages. AcpM promotes the expression of miR-155, which targets SHIP1 to activate the Akt/mTOR pathway. The activated Akt/mTOR signaling pathway inhibits TFEB nuclear translocation and reduces the expression of autophagy and lysosomal genes, which is likely to induce antimicrobial defense in macrophages. AcpM also improves intracellular mycobacterial survival by inhibiting phagosome-lysosome fusion.
